EC 1.1.1.59: 3-hydroxypropionate dehydrogenase (BRENDA)
Reaction: 3-hydroxypropanoate + NAD+ = 3-oxopropanoate + NADH + H+
Class: Oxidoreductases > Acting on the CH-OH group of donors > With NAD+ or NADP+ as acceptor
Synonyms: 3-hydroxyisobutyrate dehydrogenase, Hpd1p
BRENDA pathways: alanine metabolism; valine metabolism
KEGG pathways: Propanoate metabolism; beta-Alanine metabolism
MetaCyc pathways: acrylate degradation I; beta-alanine biosynthesis II; propanoyl-CoA degradation II

Protein in Bacillus cereus: MmsB gene [Yao 2009]
Natural substrates and products in Bacillus cereus: 3-hydroxypropanoate + NAD+ <=> 3-oxopropanoate + NADH + H+ [Yao 2009]; MmsB from Bacillus cereus exhibits 3-hydroxyisobutyrate dehydrogenase, EC 1.1.1.31, as well as 3-hydroxypropionate dehydrogenase activity [Yao 2009]
Substrates and products in Bacillus cereus: 3-hydroxyisobutyrate + NAD+ <=> methylmalonate semialdehyde + NADH + H+ [Yao 2009]; 3-hydroxypropanoate + NAD+ <=> malonate semialdehyde + NADH + H+ [Yao 2009]; 3-hydroxypropanoate + NADP+ <=> malonate semialdehyde + NADPH + H+ [Yao 2009]
Cofactors in Bacillus cereus: NAD+ [Yao 2009]; NADH [Yao 2009]
Metals and ions in Bacillus cereus: no metal ion requirement [Yao 2009]
Inhibitors (-) in Bacillus cereus: ZnCl2 (0.2 mM, 60% inhibition) [Yao 2009]
KM in Bacillus cereus: steady-state kinetic analysis, overview [Yao 2009]; 0.25 mM for NADP+ (pH 8.5, 37°C) [Yao 2009]; 2.4 mM for NAD+ (pH 8.5, 37°C) [Yao 2009]; 16.8 mM for 3-hydroxypropanoate (pH 8.5, 37°C) [Yao 2009]; 16.8 mM for 3-hydroxypropionate (pH 8.5, 37°C, KM-value for 3-hydroxyisobutyrate is approximately 20fold lower) [Yao 2009]
kcat in Bacillus cereus: 0.21 s-1 for 3-hydroxypropionate (pH 8.5, 37°C) [Yao 2009]; 0.21 s-1 for 3-hydroxypropanoate (pH 8.5, 37°C) [Yao 2009]
kcat/KM in Bacillus cereus: 0.0125 mM-1 s-1 for 3-hydroxypropionate (pH 8.5, 37°C) [Yao 2009]; 0.0125 mM-1 s-1 for 3-hydroxypropanoate (pH 8.5, 37°C) [Yao 2009]
Specific activity in Bacillus cereus: 8.77 µmol/min/mg (pH 8.5, 37°C) [Yao 2009]
Subunits in Bacillus cereus: x * 32000, SDS-PAGE [Yao 2009]
Molecular weight in Bacillus cereus: 32000 Da (x * 32000, SDS-PAGE) [Yao 2009]
pH optimum in Bacillus cereus: 8.8-9 [Yao 2009]
pH range in Bacillus cereus: 7-10 [Yao 2009]; 7-10 (activity range) [Yao 2009]
Temperature optimum in Bacillus cereus: 37 °C [Yao 2009]
Temperature range in Bacillus cereus: 35-45 °C (90% of maximal activity within this range) [Yao 2009]
Thermal stability in Bacillus cereus: 45 °C (30 min, purified enzyme, completely stable) [Yao 2009]; 45 °C (stable at 45°C for 30 min, about 40% activity after 3 min at 55°C) [Yao 2009]; 55 °C (3 min, purified enzyme, significant denaturation and inactivation) [Yao 2009]
Cloning in Bacillus cereus: expressed in Escherichia coli BL21 (DE3) [Yao 2009]; MmsB gene, overexpression in Escherichia coli strain BL21, subcloning in strain DH5alpha [Yao 2009]
Purification in Bacillus cereus: ammonium sulfate precipitation, hydrophobic interaction chromatography (Phenyl-Sepharose), anion exchange chromatography [Yao 2009]; native enzyme 100fold by ammonium sulfate fractionation, and hydrophobic interaction and anion exchange chromatography [Yao 2009]
Names used in Bacillus cereus: 3-hydroxyisobutyrate dehydrogenase (cf. EC1.1.1.31, wide substrate specificity (hydroxyacid derivatives)) [Yao 2009]

Protein in Candida albicans: HPD1 (A0A1D8PQ07) [Otzen 2014]
Natural substrates and products in Candida albicans: 3-hydroxypropanoate + NAD+ -> 3-oxopropanoate + NADH + H+ (preferred substrate) [Otzen 2014]
Substrates and products in Candida albicans: (R)-3-hydroxyisobutyrate + NAD+ -> 3-oxoisobutyrate + NADH + H+ [Otzen 2014]; (S)-3-hydroxyisobutyrate + NAD+ -> 3-oxoisobutyrate + NADH + H+ [Otzen 2014]; L-serine + NAD+ -> 3-oxo-L-alanine + NADH + H+ [Otzen 2014]
Cofactors in Candida albicans: NAD+ [Otzen 2014]
KM in Candida albicans: 0.13 mM for (S)-3-hydroxyisobutyrate (at pH 9.5 and 22°C) [Otzen 2014]; 0.58 mM for (R)-3-hydroxyisobutyrate (at pH 9.5 and 22°C) [Otzen 2014]; 5.37 mM for 3-hydroxypropanoate (at pH 9.5 and 22°C) [Otzen 2014]; 46.7 mM for L-serine (at pH 9.5 and 22°C) [Otzen 2014]
kcat in Candida albicans: 1.31 s-1 for (R)-3-hydroxyisobutyrate (at pH 9.5 and 22°C) [Otzen 2014]; 2.48 s-1 for (S)-3-hydroxyisobutyrate (at pH 9.5 and 22°C) [Otzen 2014]; 9.41 s-1 for L-serine (at pH 9.5 and 22°C) [Otzen 2014]; 30.97 s-1 for 3-hydroxypropanoate (at pH 9.5 and 22°C) [Otzen 2014]
kcat/KM in Candida albicans: 0.202 mM-1 s-1 for L-serine (at pH 9.5 and 22°C) [Otzen 2014]; 2.26 mM-1 s-1 for (R)-3-hydroxyisobutyrate (at pH 9.5 and 22°C) [Otzen 2014]; 5.77 mM-1 s-1 for 3-hydroxypropanoate (at pH 9.5 and 22°C) [Otzen 2014]; 19.1 mM-1 s-1 for (S)-3-hydroxyisobutyrate (at pH 9.5 and 22°C) [Otzen 2014]
Localisation in Candida albicans: mitochondrion [Otzen 2014]
Subunits in Candida albicans: x * 40000, SDS-PAGE [Otzen 2014]; x * 39200, calculated from amino acid sequence [Otzen 2014]
Molecular weight in Candida albicans: 39200 Da (x * 39200, calculated from amino acid sequence) [Otzen 2014]; 40000 Da (x * 40000, SDS-PAGE) [Otzen 2014]
pH optimum in Candida albicans: 9.5 [Otzen 2014]
Names used in Candida albicans: Hpd1p [Otzen 2014]

Protein in Sus scrofa: studied in [Den 1959]
Natural substrates and products in Sus scrofa: 3-hydroxypropanoate + NAD+ <=> 3-oxopropanoate + NADH + H+ [Den 1959]
Cofactors in Sus scrofa: NAD+ [Den 1959]
KM in Sus scrofa: 0.34 mM for NAD+ [Den 1959]; 20 mM for 3-hydroxypropanoate [Den 1959]
Specific activity in Sus scrofa: 1.000, 1 unit defined as 0.001 increase in optical density [Den 1959]
Source tissue in Sus scrofa: heart [Den 1959]; kidney [Den 1959]; liver [Den 1959]
pH optimum in Sus scrofa: 10 [Den 1959]
Storage in Sus scrofa: several weeks, frozen [Den 1959]
Purification in Sus scrofa: partially [Den 1959]

Protein in Gallus gallus: studied in [Den 1959]
Natural substrates and products in Gallus gallus: 3-hydroxypropanoate + NAD+ <=> 3-oxopropanoate + NADH + H+ [Den 1959]
Cofactors in Gallus gallus: NAD+ [Den 1959]
Specific activity in Gallus gallus: 1.000, 1 unit defined as 0.001 increase in optical density [Den 1959]
Source tissue in Gallus gallus: pectoral muscle [Den 1959]

Protein in Solidesulfovibrio alcoholivorans: studied in [Qatibi 2004]
Substrates and products in Solidesulfovibrio alcoholivorans: 3-hydroxypropanoate + NAD+ -> 3-oxopropanoate + NADH + H+ [Qatibi 2004]
Cofactors in Solidesulfovibrio alcoholivorans: NAD+ [Qatibi 2004]; NADH [Qatibi 2004]
Localisation in Solidesulfovibrio alcoholivorans: soluble [Qatibi 2004]

Protein in Eremothecium ashbyi / Escherichia coli / Propionibacterium freudenreichii subsp. shermanii / Tetrahymena pyriformis: studied in [Den 1959]
Natural substrates and products in Eremothecium ashbyi / Escherichia coli / Propionibacterium freudenreichii subsp. shermanii / Tetrahymena pyriformis: 3-hydroxypropanoate + NAD+ <=> 3-oxopropanoate + NADH + H+ [Den 1959]
Cofactors in Eremothecium ashbyi / Escherichia coli / Propionibacterium freudenreichii subsp. shermanii / Tetrahymena pyriformis: NAD+ [Den 1959]
Specific activity in Eremothecium ashbyi / Escherichia coli / Propionibacterium freudenreichii subsp. shermanii / Tetrahymena pyriformis: 1.000, 1 unit defined as 0.001 increase in optical density [Den 1959]

Protein in Diutina catenulata / Diutina rugosa / Priceomyces haplophilus / Schwanniomyces polymorphus / Starmerella gropengiesseri: studied in [Miyakoshi 1987]
Natural substrates and products in Diutina catenulata / Diutina rugosa / Priceomyces haplophilus / Schwanniomyces polymorphus / Starmerella gropengiesseri: 3-hydroxypropanoate + NAD+ <=> 3-oxopropanoate + NADH + H+ [Miyakoshi 1987]
Cofactors in Diutina catenulata / Diutina rugosa / Priceomyces haplophilus / Schwanniomyces polymorphus / Starmerella gropengiesseri: NAD+ [Miyakoshi 1987]

Natural substrates and products in Diutina rugosa IFO 0750: 3-hydroxypropanoate + NAD+ <=> 3-oxopropanoate + NADH + H+ [Miyakoshi 1987]

Protein in no activity in Desulfovibrio carbinolicus / no activity in Desulfovibrio fructosovorans: studied in [Qatibi 2004]

Protein in Bacillus cereus ATCC 14579: MmsB gene [Yao 2009]

References:
[Miyakoshi 1987] Miyakoshi, S.; Uchiyama, H.; Someya, T.; Satoh, T.; Tabuchi, T. Distribution of the methylcitric acid cycle and beta-oxidation pathway for propionate catabolism in fungi (1987), Agric. Biol. Chem., 51, 2381-2387.
[Den 1959] Den, H.; Robinson, W.G.; Coon, M.J. Enzymatic conversion of beta-hydroxypropionate to malonic semialdehyde (1959), J. Biol. Chem., 234, 1666-1671.
[Qatibi 2004] Qatibi, A.I.; Bennisse, R.; Rodrigues, C.; Reis, M.A.M.; Labat, M. Anaerobic 1,3-propanediol dissimilation by Desulfovibrio alcoholivorans and other Desulfovibrio species (2004), Eur. Symp. Environ. Biotechnol. , ESEB 2004, Proceedings, Oostende, Belgium, Apr. 25-28, 2004, 693-696.
[Yao 2009] Yao, T.; Xu, L.; Ying, H.; Huang, H.; Yan, M. The catalytic property of 3-hydroxyisobutyrate dehydrogenase from Bacillus cereus on 3-hydroxypropionate (2009), Appl. Biochem. Biotechnol., 160, 694-703.
[Otzen 2014] Otzen, C.; Bardl, B.; Jacobsen, I.D.; Nett, M.; Brock, M. Candida albicans utilizes a modified beta-oxidation pathway for the degradation of toxic propionyl-CoA (2014), J. Biol. Chem., 289, 8151-8169.